Increase, DNA strand breaks leads to Apoptosis
Key event relationship 3801, AOP-Wiki
Upstream event: Increase, DNA strand breaks
Downstream event: Apoptosis

Taxa (evidence): human and other cells in culture (high), mouse (high), rat (high)
Life stages: All life stages (high)
Sex: Unspecific (high)

Part of:
- Alkylation of DNA leading to decreased sperm count (AOP 322)

Description:
DNA strand breaks activate a series of DNA damage response (DDR) pathways that together determine whether damaged cells go through cell cycle arrest, repair, or cell death. When the levels of DNA damage exceed the DNA repair capacity, DDR signaling shifts the cellular response toward elimination of damaged cells by various forms of cell death. Thus, DNA strand breaks are potent inducers of programmed cell death (i.e., apoptosis) when damage is irreparable or sustained.

Weight of evidence:
The empirical support for this KER is strong based on a large body of literature connecting DNA strand breaks and the induction of apoptosis. Both SSBs and DSBs are frequently associated with increased apoptosis in a dose-concordant manner in somatic and germ cells, as well as animal models (Roos and Kaina, 2006). This concordance has been observed following exposures to many DNA-damaging agents; select examples in different tissues and models are provided below.
Evidence in vivo (exposure)
Saha et al. (2014) demonstrated clear temporal and dose concordance between DSB formation and apoptosis in the embryonic mouse brain. Mice were exposed in utero to acute doses of 10, 25, 50, 100 or 200 mGy X-rays, and embryo brains were examined 1 hour or 6 hour later. The number of 53BP1 foci per cell was quantified as a marker of DSB induction, while TUNEL staining (Terminal deoxynucleotidyl UTP Nick End Labeling) was used to monitor apoptosis. Significant increases in 53BP1 foci formation (at 1 hour) and TUNEL+ apoptotic cells (at 6 hours) were observed starting at 10 mGy, indicating that the two KEs occur within the same dose range and that DSBs occur earlier than apoptosis. At 6 hours post-irradiation, while the number of 53BP1 foci at lower doses remained relatively unchanged, it was reduced at50 mGy and returned to the control level at 100 mGy, indicating efficient repair. Despite this apparent resolution of DNA damage, apoptosis continued to increase in a dose-dependent manner, suggesting that even low and transient DSBs are sufficient to induce apoptosis in this sensitive tissue (Saha et al., 2014).
Acetaminophen (200 mg/kg) induces DNA fragmentation and apoptosis in hepatocytes after intraperitoneal administration in mice (Bajt et al., 2011). Liver cells collected from exposed mice showed the release of histone-associated DNA fragments, mitochondrial pro-apoptotic proteins (apoptosis-inducing factor AIF, Smac, endonuclease G, and cytochrome c) into the cytosol at 6 hours post-treatment, accompanied by increased TUNEL+ staining at both 6 and 24 hours. This study also demonstrates the essentiality of mitochondrial pathways through the use of AIF-deficient mice. When treated with acetaminophen, these mice showed a marked reduction in presence of DNA strand breaks (TUNEL assay), % DNA fragmentation, and the expression of apoptotic markers compared to wild-type counterparts. This indicates that AIF is a necessary mediator of DNA fragmentation and apoptosis (Bajt et al., 2011). However, detection of DNA fragments does not allow discrimination between upstream DNA damage and downstream apoptotic DNA fragmentation (see Uncertainties and Inconsistencies). As only a single dose and timepoint were assessed for most markers, the data primarily support co-occurrence.
Evidence in vivo (genetic manipulation)
Using Nestin-Cre mice, Rodrigues et al. (2013) showed that deletion of Nibrin (Nbn, a key sensor of DSBs) and Atm kinase in neural stem/progenitor cells led to DSB accumulation (γH2AX+ cells, p53 stabilization) and concordantly enhanced apoptosis (TUNEL+ cells and cleaved caspase-3 staining) in specific regions of the developing brain (cerebellum, ganglionic eminences) and eye (lens) on embryonic days E15.5 and E17.5. The incidence of γH2AX+ cells (~6,000 to 10,000 cells/mm2) was consistently higher than that of TUNEL+ cells (~250 to 800 cells/mm2) and caspase-3+ cells (~200 to 800 cells/mm2) in the embryonic brains (Figure 1). A similar pattern was observed in eye lens and retina, supporting incidence concordance. Greater impairment of DDR signaling (Nbn/AtmNes-Cre double deletion) induced more DSBs and higher apoptosis than Nbn single deletion alone (NbnNes-Cre) (Figure 1). This establishes a graded response-response relationship between DSB formation and apoptosis (Rodrigues et al., 2013). However, in the retina region, apoptosis induced by Nbn deletion was prevented by simultaneous inactivation of ATM, despite the presence of DNA damage. These findings provide direct evidence of essentiality, showing that key signaling pathways downstream of DNA strand breaks are required for the induction of subsequent apoptotic cell death. The observed differences across tissue suggest that these responses are context-dependent and may be mediated by tissue-specific pathways (Rodrigues et al., 2013).
Loss of Apc (adenomatous polyposis coli) in mouse liver tissue led to an early increase in DSBs, as indicated by elevated γH2AX and Rad51 staining at day 4, accompanied by upregulation of DNA damage checkpoint proteins p53 and p21 (Méniel et al., 2015). This was followed by a subsequent increase in apoptotic cells at day 6. Quantitative immunohistochemistry analysis revealed that the incidence of γH2AX-positive and Rad51-positive cells was consistently higher than that of caspase-3-positive apoptotic cells. At day 4, γH2AX-positive cells increased from 0.9% in WT to 26.2% in Apc-deficient mice and 67.1% in Apc/p53 double knockout mice, while Rad51 increased from 2% in WT to 9.9% and 20.7% after genetic manipulation (Figure 2). At the same timepoint, caspase-3-positive cells remained low (~0.36-1.34% across genotypes). A similar pattern was observed at day 6. Additional deletion of p53 further increased markers of DNA damage, indicating that p53 plays an essential role in regulating DSB levels following Apc loss. Together, these findings support incidence concordance and temporal sequence in which DSBs precede activation of checkpoint signaling and subsequent induction of p53-dependent apoptosis.
Xiao et al. (2023) established a myocardial ischemia/reperfusion mouse model to study the role of a long non-coding RNA (cardiac ischemia reperfusion associated Ku70 interacting lncRNA, or CIRKIL) in coronary artery disease. Overexpression of CIRKIL in mouse hearts and 100 μmol/L H2O2-treated mouse cardiomyocytes induced parallel increases in DSBs (γH2AX expression), p53 activation, and apoptotic markers, including the ratio of pro-apoptotic Bax and anti-apoptotic Bcl-2 proteins (Bax/Bcl-2), caspase-3 activity, and TUNEL+ cells. Conversely, knockdown of CIRKIL, as well as single knockout or double knockout of CIRKIL and its partner Ku70, alleviated these myocardial injury and reduced markers of both DNA strand breaks and apoptosis. The consistent bidirectional changes in these endpoints by multiple genetic interventions supports the role of the CIRKIL/Ku70 pathway in linking DNA strand breaks to apoptotic responses, and provides indirect evidence of essentiality (Xiao et al., 2023).
Together, the in vivo evidence provides strong empirical support for temporal concordance between strand breaks and apoptosis. Concurrent changes in both KEs were often observed at the same dose level, supporting qualitative dose concordance. A few studies support incidence concordance. In addition, the data highlight that the progression from DNA strand breaks to apoptosis is influenced by tissue-specific sensitivity and mechanisms, which should be considered when evaluating the applicability of this KER.
Evidence in vitro
Roos et al. (2004) provided important mechanistic evidence linking DNA alkylation, impaired repair, DNA strand breaks, and apoptosis in human lymphocytes. O6-methylguanine (O6-MeG) is a key DNA lesion associated with apoptosis, and its removal is mediated by O6-MeG-DNA methyltransferase (MGMT). To prevent repair of O6-MeG, cells were pre-treated with O6-benzylguanine to inactivate MGMT, followed by treatment with O6-MeG-generating agents, N-methyl-N’-nitro-N-nitrosoguanidine (MNNG) or an anticancer drug temozolomide. In MGMT-depleted proliferating lymphocytes, O6-MeG lesions were processed by mismatch repair during DNA replication, leading to the formation of DSBs, as demonstrated by neutral comet assay and γH2AX expression analysis. MNNG (10 or 25 μM) induced DSBs within 3 hours and the level peaked at 24 hours post-exposure. Apoptosis (measured by sub-G1 DNA content analysis or Annexin V/PI staining) was only observed after 24 hours (and persisted up to 96 hours) following MNNG treatment (at multiple concentrations, up to 20 μM), occurring later than DSB formation. Similar effects were induced by temozolomide. Apoptosis was associated with p53 stabilization and upregulation of the Fas receptor, and was significantly reduced (~61%) by treatment with an anti-Fas neutralizing antibody. In contrast, non-proliferating cells showed minimal apoptosis at lower MNNG concentrations (≤ 10 μM), indicating that DNA replication and mismatch repair is required in converting O6-MeG to DSBs. Furthermore, ionizing radiation (5 Gy), which directly induces DSBs, triggered apoptosis in both proliferating and non-proliferating lymphocytes. Together, these data suggest that O6-MeG is converted during DNA replication into DSBs that trigger apoptosis via p53- and Fas-dependent pathways. In addition, MGMT inactivation provides direct evidence of essentiality, as impaired DNA repair enhances the persistence of DNA strand breaks and contributes to apoptosis.
He et al. (2018) studied the effects of loperamide (an antidiarrheal agent) on DNA damage and apoptosis in leukemia cell lines and human primary leukemia cells. Cells exposed to 5, 10, 20 μM loperamide for 24 hours exhibited clear evidence for DNA strand breaks, which were detected by the alkaline comet assay (identifying SSBs and alkali-labile sites) and increased expression of γH2AX. In the same concentration range, a dose-dependent increase in the percentage of apoptotic cells was quantified by Annexin V/7-aminoactinomycin D+ staining and flow cytometry. The induction of apoptosis was further confirmed by increased protein expression of two apoptotic markers, cleaved-caspase-3 and cleaved poly (ADP‑ribose) polymerase (PARP), and decreased expression of an anti‑apoptosis protein Mcl‑1 at 10 μM and 20 μM. Activation of the ATM‑CHK2 pathway following 5‑20 µM loperamide treatment supported the induction of a DDR pathway in leukemia cells. As an example, the effects of loperamide on strand break formation and apoptosis in Molt-4 acute lymphocytic leukemia cells are shown in Figure 3. Similar effects were observed in Thp1 acute myelocytic leukemia cells and primary human leukemia cells (He et al., 2018).
Similarly, exposure to quercetin (40-80 μM) and the positive control paclitaxel (0.45 μM) for 48 hours induced simultaneous strand breaks and apoptosis in MGMT-positive human glioblastoma T98G cells (Wang et al., 2023). DNA strand breaks were assessed using the alkaline and neutral comet assays, and γH2AX staining, capturing both SSBs and DSBs. Apoptosis was assessed by the TUNEL assay, Annexin V-FITC and PI double staining, the ratio of Bax/Bcl-2, and the expression of apoptosis-related proteins, including cleaved caspase-9, cleaved caspase-3, and cleaved PARP. Quercetin (starting at 40 μM) and paclitaxel induced concentration-dependent increases in tail moment (tail length × % tail DNA) in the comet assays and γH2AX expression, indicating DSB formation. At the same concentrations and timepoint, both compounds significantly increased apoptotic cells, accompanied by a higher Bax/Bcl-2 ratio and elevated expression of apoptosis-related markers. Notably, quercetin (≥ 40 μM) also downregulated MGMT expression and activity, suggesting reduced MGMT-mediated DNA repair (Wang et al., 2023). These data support dose and temporalconcordance between DNA strand breaks and apoptosis; the concurrent downregulation of MGMT supports a role of insufficient DNA repair in the accumulation of DNA strand breaks and subsequent apoptosis.
Yauk et al. (2016) studied micronucleus induction and apoptosis in human lymphoblastoid TK6 cells following 4-hour exposures to six genotoxic chemicals: 2-aminoanthracene (0.75-2 μg/mL), acetaminophen (1-10 mM), cyclophosphamide (1-20 μM), dibenz[a,h]anthracene (1-280 μg/mL), dimethylnitrosamine (1-10 mM), furan (2-5 mM) (Figure 4). Micronucleus frequency serves as a marker of chromosomal damage resulting from unrepaired DNA lesions (including DSBs), but it is not a direct measure of DNA strand breaks. Consistent dose-dependent increases in both micronucleus frequency and the number of apoptotic cells were observed 20 hours post-exposure across all tested chemicals (Figure 4). In general, significant increases in apoptosis occurred at slightly lower concentrations than those required to induce micronucleus formation, and fewer cells exhibited chromosome damage than apoptosis, indicating a lack of incidence and only partial dose concordance. These observations likely reflect differences in assay sensitivity and biological progression, as micronucleus formation is a late-stage cytogenetic outcome that requires progression through mitosis. Therefore, these differences do not contradict the overall relationship. As both endpoints were measured at the same time, these data support temporal concordance of this KER.
Liu et al. (2014) showed that inhibition of the PI3K/AKT pathway (a regulator of DDR) by BKM120 led to DNA damage and increased apoptosis in human and murine hepatocellular carcinoma cell lines (Huh7 and BNL). Cells pretreated with 1 μM BKM120 for 1 hour were irradiated (10 Gy for Huh7 cells and 5 Gy for BNL cells). Radiation induced DSB formation (assessed by γH2AX staining) within 30 minutes and the presence of the PI3K inhibitor led to prolonged foci retention (≥ 8 hours in Huh7 cells and ≥ 4 hours in BNL cells). In parallel, PI3K inhibition increased radiation-induced apoptosis, as indicated by elevated cleaved caspase-3 expression and increased Annexin V-positive cells at 24 hours. Co-treatment with rapamycin, an mTOR inhibitor downstream of PI3K, further enhanced both DSB persistence and apoptosis (Liu et al., 2014). These findings demonstrate strong temporal concordance, with DSBs occurring earlier than apoptotic responses; parallel increases were observed across experimental conditions. Although dose-response data are not available, modulation of DNA damage persistence through PI3K/AKT and downstream mTOR inhibition provides indirect essentiality support for the link between DNA strand breaks and apoptosis.
Additional empirical evidence from Chen et al. (2022) supports this KER in human nasopharyngeal carcinoma cells. Two cell lines, SUNE1 and HONE1, were transfected to overexpress ubiquitin-specific protease 44 (USP44). USP44 regulates ubiquitin signaling at DSB sites, thereby modulating DDR and repair processes. Following irradiation (6 Gy), both cell lines exhibited rapid induction of DNA strand breaks, as shown by significant increases in tail moment in the neutral comet assay and higher γH2AX foci numbers within 30 minutes to 4 hours post-exposure. Minimal or no DNA damage was observed at 24 hours, indicating efficient repair at later timepoints. In the same system, USP44 overexpression promoted radiation-induced apoptosis, demonstrated by Annexin V/PI staining at 24 hours in vitro and increased caspase-3 staining in subcutaneous xenograft tumors in mice (Chen et al., 2022). The alignment between early DSB formation and subsequent apoptotic responses supports strong temporal concordance; concurrent increases in both KEs following USP44 overexpression provide indirect essentiality evidence for this KER.
CDKN2AIP is a cell cycle-associated protein that has been implicated in the regulation of DNA damage repair, p53-dependent apoptosis, and spermatogenesis. An in vitro study by Cao et al. (2022) using Cdkn2aip-knockdown TM4 mouse testicular Sertoli cells exposed to γ-irradiation (5 Gy) showed impaired DSB repair, evidenced by persistent γH2AX and 53BP1 foci formation at 2h, 12h, and 24h, together with a significant increase in apoptosis measured by flow cytometry and TUNEL at 24h (Cao et al., 2022). This study provides evidence for temporal concordance and essentiality.
Overall, across multiple somatic cell types, radiation-induced, chemically or genetically induced DNA strand breaks are consistently associated with an increase in apoptosis. These studies demonstrate strong temporal concordance, with DNA strand breaks occurring early or concurrently with apoptotic responses. Evidence for dose concordance is supported in several studies but dose-response data are not always available. Evidence for incidence concordance is limited in vitro. The consistent direction of responses across experimental conditions provide strong empirical support for the relationship between these two KEs in somatic cells.
Evidence in germ cells
A study by Hamer et al., (2003) provided evidence linking DSBs and apoptotic responses in male germ cells. They first demonstrated the presence of basal γH2AX in testes of wild-type FvB/NAU mice. Following a single ionizing radiation (4 Gy), γH2AX foci were rapidly (within 3 hours) induced in spermatogonia, spermatocytes, and round spermatids. In spermatogonia, γH2AX and p53 colocalized in the nucleus and their interaction was enhanced following irradiation. These findings support co-occurrence of DSBs and p53-dependent apoptosis in spermatogonia.
Habas et al. reported the effects of known mutagens on testicular germ cells isolated from 10-12-week-old NMRI mice (National Medical Research Institute) or male Sprague-Dawley rats. Isolated testicular germ cells (spermatogonia, spermatocytes and spermatids) were exposed for 1 hour to one of seven genotoxic compounds at 50, 500, or 1000 μM, and were immediately subjected to alkaline comet or TUNEL analyses. The compounds included doxorubicin (Dox), which induces DNA strand breaks via topoisomerase II inhibition (Habas et al., 2017), and a panel of mutagens targeting germ cells at specific stages: alkylating agents N-ethyl-N-nitrosourea (ENU) and N-ethyl-N-nitrosourea (MNU), which target pre-meiotic spermatogonia; 6-mercaptopurine (6-MP) and 5-bromo-20-deoxy-uridine (5-BrdU), which produce the greatest responses in early meiotic spermatocytes; and methyl methanesulphonate (MMS) and ethyl methanesulphonate (EMS) that primarily target post-meiotic germ cells (Habas et al., 2016). Representative results (Figure 5) show highly consistent dose-dependent increases in both % tail DNA in the alkaline comet assay and the percentage of TUNEL+ apoptotic cells across male germ cells at all stages, with both effects being statistically significant at the same exposure concentrations (Habas et al., 2016, 2017). These data support dose and temporal concordance while extending the applicability of this KER to male germ cells.
Cao et al. (2022) demonstrated that loss of CDKN2AIP leads to a concurrent increase in DNA strand breaks and apoptosis in male germ cells. CDKN2AIP preferentially expresses in spermatocyte and spermatids and acts as a central regulator of DSBs repair. Analyses of Cdkn2aip-/- male C57BL/6 mice revealed a significant accumulation of DSBs (γH2AX analyses) in pachytene spermatocytes from postnatal day P35 testes, along with a higher incidence of TUNEL foci per cells in the seminiferous tubules (Cao et al., 2022). These data indicate a clear association between increased DSBs and male germ cell apoptosis, and provide evidence for the essential role of DNA damage repair in preventing DSB accumulation and subsequent apoptotic cell death.
Suh et al. (2006) examined oocytes from Balb/c mice exposed to γ-irradiation (0, 0.1, 0.45 Gy) on postnatal day 5. At 24 hours post-exposure, on average, oocytes exposed to 0.1 Gy had an average of three γH2AX-marked DSBs with minimal apoptosis; oocytes receiving 0.45 Gy had about ten DSBs and underwent apoptosis within 24 hours, as indicated by condensed chromatin and positive TUNEL staining (Suh et al., 2006). Consistent with early DNA damage induction, Stringer et al. (2020) reported dose- and time-dependent increases in nuclear localization of phosphorylated ATM in mouse oocytes as early as 30 minutes following irradiation (0.2, 0.45, 7 Gy), indicating activation of DNA damage responses. The presence of DSBs was evidenced by the formation of γH2AX foci at all doses. Apoptosis was indirectly monitored by follicle survival at 24 hours and oocyte retrieval rate. At the same timepoints and dose range, Rad51 (a marker of homologous recombination) localized to DNA damage sites in over 90% of oocytes in primordial follicles, whereas DNA-dependent protein kinase catalytic subunit (DNA-PKcs, a marker of non-homologous end joining) was mostly present in granulosa cells; this difference suggests cell type-specific utilization of repair pathways. Importantly, intervention studies in this system provide indirect evidence of essentiality. In Tap63 knockout mice (deficient in DNA damage-induced apoptotic signaling), primordial follicles were preserved despite the presence of DNA damage. Conversely, pharmacological inhibition of Rad51 increased persistence of unrepaired DNA damage and apoptosis, suggesting that efficient DNA repair mitigated the progression from DNA strand breaks to cell death.
Experimental evidence from isolated germ cells demonstrates that DNA strand breaks are closely associated with increased apoptosis across multiple stages of spermatogenesis and in oocytes. These findings support the applicability of this KER to germ cells and reinforce dose and temporal concordance.

Biological plausibility:
The biological plausibility of this KER is strong and supported by extensive understanding of the DDR pathways (Jackson and Bartek, 2009). The mechanistic processes that link DNA strand breaks to apoptosis are well characterized and detailed in many excellent reviews including Kaina (2003), Roos and Kaina (2006), and Zio et al. (2012). Both p53-dependent (encoded by Tp53) and p53-independent mechanisms contribute to DNA strand break-induced apoptosis (Roos and Kaina, 2006). It is important to note that activation of p53 and other DDR pathways does not immediately trigger apoptosis. Rather, the cellular response depends on the extent and persistence of DNA damage. In many cases, initial DDR activation promotes cell cycle arrest and DNA repair (reviewed by Williams and Schumacher, 2016). When DNA damage is extensive, irreparable, or persistent, the DDR signaling cascade shifts to favour programmed cell death, in part through the action of p53 and other stress sensors (Maréchal and Zou, 2013). This conditional response reflects a protective mechanism that preserves genomic integrity and prevents the propagation of cells with damaged DNA.
Sensing of DNA strand breaks by serine/threonine kinases
The serine/threonine kinases, ATM (ataxia telangiectasia mutated) and ATR (ATM- and Rad3-Related), are key sensors and mediators of cellular responses to DNA strand breaks in cells (Maréchal and Zou, 2013).
ATM is predominantly activated by double strand breaks (DSBs). The MRN (Mre11- Rad50-Nbs1) complexrecognizes DSB ends and recruits ATM to the damage sites (Maréchal and Zou, 2013). In undamaged cells, ATM exists predominantly as inactive dimers/oligomers; in the presence of DSBs, ATM undergoes autophosphorylation anddissociates into active monomers that phosphorylate a series of proteins involved in cell cycle arrest, DNA repair, and apoptosis, such as CHK2, Brca1, H2AX, and p53 (Lee, 2005). Of these, phosphorylation of histone H2AX at serine 139 (γH2AX) is one of the earliest cellular responses to DSBs. γH2AX foci form rapidly (within minutes) at sites of damage and are widely recognized as a sensitive marker of DNA damage following chemical exposure in both somatic cells and germ cells (Hamer et al., 2003). In the testis, basal γH2AX signaling is observed across multiple stages of germ cells and is associated with p53-mediated apoptosis signaling in spermatogonia following stress (Hamer et al., 2003).
ATR kinase, on the other hand, responds to a broader spectrum of DNA damage. ATR is activated by replication protein A (RPA)-coated single-stranded DNA (ssDNA), which arises during replication stress or as intermediates in DNA repair (Maréchal and Zou, 2013). ATR activation requires its binding partner, ATRIP (ATR-interacting protein), which recognizes RPA-coated ssDNA and localizes ATR to the damage sites (Maréchal and Zou, 2013). Both single strand breaks (SSBs) and DSBs (when resected by nucleases) can generate ssDNA and thus activate ATR (Maréchal and Zou, 2013).
p53-dependent DNA strand break-triggered apoptosis
Both ATM and ATR kinases phosphorylate and activate p53 transcription factor, a master regulator of apoptosis.ATM primarily phosphorylates p53 at serine-15, whereas ATR targets both serine-15 and serine-37 (Tibbetts et al., 1999).These partially overlapping activities ensure p53 activation during genotoxic stress. Once p53 is activated by ATM/ATR, it promotes the transcription of genes that favour apoptosis over survival, particularly when DNA damage is persistent or irreparable. To accomplish this, p53 activates pro-apoptotic genes (e.g., Puma, Bax, Apaf-1, Noxa), while inactivating anti-apoptotic factors such as members in the Bcl-2 family. These pro-apoptotic factors increase the permeability of the mitochondrial membrane and signal the release of cytochrome c (Wawryk-Gawda et al., 1998). Cytochrome c then binds Apf-1 adaptor and procaspase-9, aggregating the proteins and activating caspase-9, which in turn activates caspase-3 to induce apoptosis (Elmore, 2007).
p53-independent DNA strand break-triggered apoptosis
Cells can also respond to DNA strand breaks and undergo apoptosis through several p53-independent mechanisms (Roos and Kaina, 2006). DNA strand breaks induce ATM/ATR-dependent phosphorylation of checkpoint proteins CHK1 or CHK2, which can trigger apoptosis independently of p53 by stimulating E2F1-dependent expression of pro-apoptotic factor p73 (Urist et al., 2004). A newly identified p53-independent apoptosis pathway is triggered by DNA strand breaks through ribosome stalling mediated by Schlafen 11 (SLFN11, a tRNase). Upon DNA damage, SLFN11 causes ribosome stalling and global translation inhibition. The stalled ribosomes are recognized by ZAKα, a ribosome-associated stress sensor, which then initiates a MAPK signaling cascade that directly activates the mitochondrial apoptosis machinery, independent of the canonical p53 pathway (Boon et al., 2024). Other factors may be indirectly activated by DNA strand breaks and contribute to p53-independent apoptosis, such as pathways involving Bcl-2 degradation, caspase-2 activation, and NF-κB dependent Fas ligand transcription (Roos and Kaina, 2006).
In the female germ line, p63, a homologue of p53, acts in a conserved mechanism to preserve genomic fidelity. Specifically, a p63 isoform TAp63 is essential in the process of DNA damage-induced oocyte death not involving p53 (Suh et al., 2006). TAp63 is constitutively expressed in oocytes during meiotic arrest. In response to DNA damage, TAp63 is phosphorylated and binds to p53 cognate DNA sites and results in transcriptional activation of apoptosis pathways in female germ line (Suh et al., 2006).

Uncertainties and inconsistencies:
A primary uncertainty in this KER arises from the use of the TUNEL assay, which can detect both the primary DNA strand breaks and the secondary DNA fragmentation that occurs during late-stage apoptosis, necrosis, or severe oxidative stress. This overlap makes it difficult to distinguish whether the DNA damage is an initiating event or a downstream consequence, particularly when both KEs are measured at the same timepoint (Bajt et al., 2011). For stressors like acetaminophen that can induce extensive necrosis, interpreting the TUNEL signal as a specific marker of apoptosis may confound the causal interpretation of this KER. To reduce this uncertainty, we recommend studies using multiple timepoints to establish temporal concordance, and using direct DNA damage assays (e.g., comet assays, γH2AX staining) and apoptosis specific markers (e.g., caspase activation or Annexin V staining) to strengthen confidence in the conclusions.
This KER is context-specific. Factors like developmental stage, activity of the repair pathways, and cellular sensitivity can modulate this KER. During ovarian reserve formation, meiotic germ cells naturally accumulate high levels of programmed DSBs that are efficiently repaired. In female FVB/N mice, Zhou et al. (2021) reported increased levels of DSBs from embryonic day 13.5 to postnatal day 2, with 23.94% to 83.76% germ cells stained positive for γH2AX. Despite the high incidence of DSBs, no detectable germ cell apoptosis was observed based on caspase-3 and TUNEL staining. A similar phenomenon is observed in the male germ line. During spermatogenesis, programmed DSBs occur during meiosis and chromatin remodeling processes (e.g., histone-to-protamine replacement during spermiogenesis) (Talibova et al., 2022) . Together, these observations indicate that the apoptotic response is not determined by the presence of DSBs per se, but their persistence and repair failure are critical modifiers.
Moreover, some studies report apoptosis in the absence of detectable DNA strand breaks. For example, in mice exposed daily to furan for 28 days, no treatment-related induction of DNA strand breaks or DNA cross links was noted in liver cells, as measured by the alkaline comet assay and γH2AX foci formation at 24 hours after last administration (Cordelli et al., 2010). However, a significant increase in TUNEL+ apoptotic cells was observed at the highest dose. While this suggests that apoptosis can arise through alternative pathways, the absence of detectable DNA damage may reflect limitations in the sampling time and assay sensitivity, as DNA lesions measured by the comet assay can be transient and rapidly repaired.

Quantitative understanding:
Although this KER is widely accepted based on the qualitative evidence linking the presence of strand breaks to apoptosis, the quantitative understanding of this KER is limited, in part due to the sensitivity and specificity of available test systems and assays. Commonly used metrics of DNA strand breaks, such as the comet assay tail moment, are influenced by multiple variables including DNA repair kinetics, electrophoresis conditions, and cell type, and do not linearly reflect the absolute number of DNA breaks. Lab-to-lab variability and differences in detection thresholds across DNA damage and apoptosis assays (e.g., γH2AX, TUNEL, cleaved caspase-3) further constrain quantitative extrapolation.
Despite these limitations, some studies allow relative comparisons between upstream and downstream KEs, indicating that the incidence of DNA strand breaks is generally higher than that of apoptosis (Méniel et al., 2015), but the level of incidence varies across tissues. For example, Rodrigues et al., (2013) reported ~6,000 to 10,000 γH2AX+ cells/mm2, ~250 to 800 TUNEL+ cells/mm2, and ~200 to 800 caspase-3-positive cells/mm2 in the cerebellum of E15.5-17.5 Nbn/Atm-/- mice; in contrast, lower counts were observed in the retina at the developmental stage, with only ~1,500 to 2,800 γH2AX+ cells/mm2 and ~20 to 60 TUNEL+ cells/mm2 counted (Figure 1) (Rodrigues et al., 2013). It remains challenging to define a precise threshold of DNA damage required to trigger apoptosis.
In addition, the quantitative relationship is likely influenced by different sensitivity across biological systems. For example, Saha et al. (2014) estimated that as few as one to two DSBs induced by X-ray radiation are sufficient to activate apoptosis in the embryonic mouse brain. Notably, embryonic neuronal stem and early progenitor cells are among the most radiosensitive cells; this sensitivity allows researcher to monitor both initial damage and subsequent apoptosis. Some studies propose that oocytes exhibit an exceptionally low apoptotic threshold, such that even a single or a few irreparable DNA breaks may trigger cell death (Suh et al., 2006; Stringer et al., 2020). It is unclear whether a certain number of strand breaks is required to trigger apoptosis in less-sensitive or more complex systems. The quantitative understanding of this KER may not be generalized across cell types, tissues, or developmental stages.

Taxonomic applicability:
This KER applies to eukaryotic cells exposed to genotoxic stressors that induce persistent or unrepaired DNA strand breaks. However, the applicability of this KER is context-dependent and influenced by cell type, developmental stage, DNA repair capacity, and DDR signaling status.

References:
Bajt, M. L., Ramachandran, A., Yan, H.-M., Lebofsky, M., Farhood, A., Lemasters, J. J. & Jaeschke, H. (2011). Apoptosis-Inducing Factor Modulates Mitochondrial Oxidant Stress in Acetaminophen Hepatotoxicity. Toxicological Sciences, 122(2), 598–605. https://doi.org/10.1093/toxsci/kfr116
Boon, N. J., Oliveira, R. A., Körner, P.-R., Kochavi, A., Mertens, S., Malka, Y., Voogd, R., Horst, S. E. M. van der, Huismans, M. A., Smabers, L. P., Draper, J. M., Wessels, L. F. A., Haahr, P., Roodhart, J. M. L., Schumacher, T. N. M., Snippert, H. J., Agami, R. & Brummelkamp, T. R. (2024). DNA damage induces p53-independent apoptosis through ribosome stalling. Science, 384(6697), 785–792. https://doi.org/10.1126/science.adh7950
Cao, Y., Sun, Q., Chen, Z., Lu, J., Geng, T., Ma, L. & Zhang, Y. (2022). CDKN2AIP is critical for spermiogenesis and germ cell development. Cell & Bioscience, 12(1), 136. https://doi.org/10.1186/s13578-022-00861-z
Chen, Y., Zhao, Y., Yang, X., Ren, X., Huang, S., Gong, S., Tan, X., Li, J., He, S., Li, Y., Hong, X., Li, Q., Ding, C., Fang, X., Ma, J. & Liu, N. (2022). USP44 regulates irradiation-induced DNA double-strand break repair and suppresses tumorigenesis in nasopharyngeal carcinoma. Nature Communications, 13(1), 501. https://doi.org/10.1038/s41467-022-28158-2
Cordelli, E., Leopardi, P., Villani, P., Marcon, F., Macrì, C., Caiola, S., Siniscalchi, E., Conti, L., Eleuteri, P., Malchiodi-Albedi, F. & Crebelli, R. (2010). Toxic and genotoxic effects of oral administration of furan in mouse liver. Mutagenesis, 25(3), 305–314. https://doi.org/10.1093/mutage/geq007
Elmore, S. (2007). Apoptosis: A Review of Programmed Cell Death. Toxicologic Pathology, 35(4), 495-516. doi:10.1080/01926230701320337
Habas, K., Anderson, D., & Brinkworth, M. (2016). Detection of phase specificity of in vivo germ cell mutagens in an in vitro germ cell system. Toxicology, 353-354, 1-10. doi:10.1016/j.tox.2016.04.001
Habas, K., Anderson, D., & Brinkworth, M. H. (2017). Germ cell responses to doxorubicin exposure in vitro. Toxicology Letters, 265, 70-76. doi:10.1016/j.toxlet.2016.11.016
Hamer, G., Roepers-Gajadien, H. L., Duyn-Goedhart, A. van, Gademan, I. S., Kal, H. B., Buul, P. P. W. van & Rooij, D. G. de. (2003). DNA double-strand breaks and gamma-H2AX signaling in the testis. Biology of Reproduction, 68(2), 628–634. https://doi.org/10.1095/biolreprod.102.008672
He, X., Zhu, L., Li, S., Chen, Z. & Zhao, X. (2018). Loperamide, an antidiarrheal agent, induces apoptosis and DNA damage in leukemia cells. Oncology Letters, 15(1), 765–774. https://doi.org/10.3892/ol.2017.7435
Jackson, S. P. & Bartek, J. (2009). The DNA-damage response in human biology and disease. Nature, 461(7267), 1071–1078. https://doi.org/10.1038/nature08467
Kaina, B. (2003). DNA damage-triggered apoptosis: critical role of DNA repair, double-strand breaks, cell proliferation and signaling. Biochemical Pharmacology, 66(8), 1547–1554. https://doi.org/10.1016/s0006-2952(03)00510-0
Lee, J. (2005). ATM Activation by DNA Double-Strand Breaks Through the Mre11-Rad50-Nbs1 Complex. Science,308(5721), 551-554. doi:10.1126/science.1108297
Liu, W.-L., Gao, M., Tzen, K.-Y., Tsai, C.-L., Hsu, F.-M., Cheng, A.-L. & Cheng, J. C.-H. (2014). Targeting Phosphatidylinositide3-Kinase/Akt pathway by BKM120 for radiosensitization in hepatocellular carcinoma. Oncotarget, 5(11), 3662–3672. https://doi.org/10.18632/oncotarget.1978
Maréchal A, Zou L. DNA Damage Sensing by the ATM and ATR Kinases. Cold Spring Harbor Perspectives in Biology. 2013;5(9):a012716. doi:10.1101/cshperspect.a012716.
Méniel, V., Megges, M., Young, M. A., Cole, A., Sansom, O. J., Clarke, A. R. (2015). Apc and p53 interaction in DNA damage and genomic instability in hepatocytes. Oncogene, 34(31), 4118–4129. https://doi.org/10.1038/onc.2014.342
Rodrigues, P. M. G., Grigaravicius, P., Remus, M., Cavalheiro, G. R., Gomes, A. L., Rocha-Martins, M., Martins, M. R., Frappart, L., Reuss, D., McKinnon, P. J., Deimling, A. von, Martins, R. A. P. & Frappart, P.-O. (2013). Nbn and Atm Cooperate in a Tissue and Developmental Stage-Specific Manner to Prevent Double Strand Breaks and Apoptosis in Developing Brain and Eye. PLoS ONE, 8(7), e69209. https://doi.org/10.1371/journal.pone.0069209
Roos, W., Baumgartner, M. & Kaina, B. (2004). Apoptosis triggered by DNA damage O6-methylguanine in human lymphocytes requires DNA replication and is mediated by p53 and Fas/CD95/Apo-1. Oncogene, 23(2), 359–367. https://doi.org/10.1038/sj.onc.1207080
Roos, W. P. & Kaina, B. (2006). DNA damage-induced cell death by apoptosis. Trends in Molecular Medicine, 12(9), 440–450. https://doi.org/10.1016/j.molmed.2006.07.007
Saha, S., Woodbine, L., Haines, J., Coster, M., Ricket, N., Barazzuol, L., Ainsbury, E., Sienkiewicz, Z. & Jeggo, P. (2014). Increased apoptosis and DNA double-strand breaks in the embryonic mouse brain in response to very low-dose X-rays but not 50 Hz magnetic fields. Journal of The Royal Society Interface, 11(100), 20140783. https://doi.org/10.1098/rsif.2014.0783
Suh, E.-K., Yang, A., Kettenbach, A., Bamberger, C., Michaelis, A. H., Zhu, Z., Elvin, J. A., Bronson, R. T., Crum, C. P. & McKeon, F. (2006). p63 protects the female germ line during meiotic arrest. Nature, 444(7119), 624–628. https://doi.org/10.1038/nature05337
Stringer, J. M., Winship, A., Zerafa, N., Wakefield, M. & Hutt, K. (2020). Oocytes can efficiently repair DNA double-strand breaks to restore genetic integrity and protect offspring health. Proceedings of the National Academy of Sciences,117(21), 11513–11522. https://doi.org/10.1073/pnas.2001124117
Talibova, G., Bilmez, Y. & Ozturk, S. (2022). DNA double-strand break repair in male germ cells during spermatogenesis and its association with male infertility development. DNA Repair, 118, 103386. https://doi.org/10.1016/j.dnarep.2022.103386
Tibbetts, R. S., Brumbaugh, K. M., Williams, J. M., Sarkaria, J. N., Cliby, W. A., Shieh, S.-Y., Taya, Y., Prives, C. & Abraham, R. T. (1999). A role for ATR in the DNA damage-induced phosphorylation of p53. Genes & Development, 13(2), 152–157. https://doi.org/10.1101/gad.13.2.152
Urist, M., Tanaka, T., Poyurovsky, M. V. & Prives, C. (2004). p73 induction after DNA damage is regulated by checkpoint kinases Chk1 and Chk2. Genes & Development, 18(24), 3041–3054. https://doi.org/10.1101/gad.1221004
Wang, W., Yuan, X., Mu, J., Zou, Y., Xu, L., Chen, J., Zhu, X., Li, B., Zeng, Z., Wu, X., Yin, Z. & Wang, Q. (2023). Quercetin induces MGMT+ glioblastoma cells apoptosis via dual inhibition of Wnt3a/β-Catenin and Akt/NF-κB signaling pathways. Phytomedicine, 118, 154933. https://doi.org/10.1016/j.phymed.2023.154933
Wawryk-Gawda, E., Chylińska-Wrzos, P., Lis-Sochocka, M., Chłapek, K., Bulak, K., Jędrych, M. & Jodłowska-Jędrych, B. (2014). P53 protein in proliferation, repair and apoptosis of cells. Protoplasma, 251(3), 525–533. https://doi.org/10.1007/s00709-013-0548-1
Williams, A. B. & Schumacher, B. (2016). p53 in the DNA-Damage-Repair Process. Cold Spring Harbor Perspectives in Medicine, 6(5), a026070. https://doi.org/10.1101/cshperspect.a026070
Xiao, H., Zhang, M., Wu, H., Wu, J., Hu, X., Pei, X., Li, D., Zhao, L., Hua, Q., Meng, B., Zhang, X., Peng, L., Cheng, X., Li, Z., Yang, W., Zhang, Q., Zhang, Y., Lu, Y. & Pan, Z. (2022). CIRKIL Exacerbates Cardiac Ischemia/Reperfusion Injury by Interacting With Ku70. Circulation Research, 130(5), e3–e17. https://doi.org/10.1161/circresaha.121.318992
Yauk, C. L., Buick, J. K., Williams, A., Swartz, C. D., Recio, L., Li, H., … Aubrecht, J. (2016). Application of the TGx‐28.65 transcriptomic biomarker to classify genotoxic and non‐genotoxic chemicals in human TK6 cells in the presence of rat liver S9. Environmental and Molecular Mutagenesis, 57(4), 243–260. http://doi.org/10.1002/em.22004
Zio, D. D., Cianfanelli, V. & Cecconi, F. (2012). New Insights into the Link Between DNA Damage and Apoptosis. Antioxidants & Redox Signaling, 19(6), 559–571. https://doi.org/10.1089/ars.2012.4938